Pathway figure: Butyric acid metabolism pathway of C
Paper: The Isolation, Identification, and Whole-Genome Sequencing of a Potential Probiotic, Clostridium butyricum YF1, Isolated from the Intestine of the Ricefield Eel (Monopterus albus). Yubo Feng, et al. Animals (Basel). 2025 Feb;15(4). PMC11851364, F7
Automatic matches of the figure's words to Homo sapiens gene names (unchecked): PFKM, BGN, GPI, PGPEP1, ENO1, ENO2, ENO3, ENO4, PHKA2, S100A8, S100A9, TNK2, ACYP2, F11, PTCRA, HBD, CALCR, CALR, SLC6A8, CYP4V2, PTBP1

Caption: The butyric acid metabolism pathway of C. butyricum [42,43,44]. Italicized gene names in red represent key enzymes involved in the metabolic pathways present in the C. butyricum YF1 genome. Abbreviations: ptsG: phosphotransferase; pgi: glucose-6-phosphate isomerase; pfkA: 6-phosphofructokinase; fbaA: fructose-bisphosphate aldolase; gapA: glyceraldehyde-3-phosphate dehydrogenase; gpml: probable phosphoglycerate mutase; pgk: pyruvate kinase; eno: enolase; pyk: pyruvate kinase; nifJ: ferredoxin oxidoreductase; thlA: acetyl-CoA C-acetyltransferase; hbd: 3-hydroxybutyryl-CoA dehydrogenase; crt: crotonase; bcd: acyl-CoA dehydrogenase; ptb: phosphate butyryltransferase; buk: butyrate kinase; pta: phosphate acyltransferase; ack: acetate kinase; acyP: acylphosphatase; and aarc: acetate CoA-transferase;
